Relations of Homo sapiens CIMAP3 in Comparative Toxicogenomics Database, through Pathway Commons
This database curates links between chemicals and genes. Its gene-to-gene pairs are inferred by rule, often only because both genes are linked to the same chemical, so the cited papers may not show a direct effect.

CIMAP3 has its expression controlled by NOG [PMID 27188386].
CIMAP3 is affected by amiodarone [PMID 19774075]; belinostat [PMID 26272509, 27188386]; benzo[a]pyrene [PMID 27901495, 32234424]; bis(2-ethylhexyl) phthalate [PMID 31163220]; bisphenol A [PMID 30951980, 31715268, 32156529]; cyclosporin A [PMID 27989131]; dorsomorphin [PMID 27188386]; doxorubicin [PMID 29803840]; entinostat [PMID 26272509, 27188386]; ethylparaben [PMID 37690743]; mercury dibromide [PMID 26272509, 27188386]; methyl methanesulfonate [PMID 23649840]; panobinostat [PMID 27188386]; phenylmercury acetate [PMID 26272509, 27188386]; sunitinib [PMID 31533062]; urethane [PMID 28818685]; valproic acid [PMID 19101580, 23179753, 24383497, 25979313, 26272509, 27188386 and 2 more]; vorinostat [PMID 27188386].